GPR82 (Homo sapiens): relations recorded in Comparative Toxicogenomics Database

GPR82 is affected by S-(1,2-dichlorovinyl)-L-cysteine [PMID 35811015]; aflatoxin B1 [PMID 27153756]; all-trans-retinoic acid [PMID 33167477]; lipopolysaccharide [PMID 35811015].